Pathway figure: LncRNAs in RCC Progression via the MAPK/ERK, PI3K-Akt and Notch Pathways: Insights into Tumor Aggressiveness, Resistance, and Therapeutic Opportunities
Paper: Exploring the role of long non-coding RNAs in renal cell carcinoma: insights into signaling pathways. Hanan A. Rizk, et al. Cancer Cell Int. 2026;26(NA). PMC12860046, F3
Possible Homo sapiens genes, matched automatically to the figure's text: DUXAP9, VHL, PTEN, TSC2, TSC1, MDM2, FGD5-AS1, PVT1, MALAT1, RHEB, NEAT1, HOTAIR, AGAP2-AS1, SNHG3, LUCAT1, LINC01671, MEG3, MIR503HG

Caption: The Role of LncRNAs in RCC Progression via the MAPK/ERK, PI3K-Akt and Notch Pathways: Insights into Tumor Aggressiveness, Resistance, and Therapeutic Opportunities. MAPK/ERK Pathway; oncogenic lncRNAs (e.g., FGD5-AS1, PVT1) promote proliferation and metastasis, while tumor-suppressive lncRNAs (e.g., SDPR-AS) inhibit tumor growth. Notch Pathway; RP11-567G11.1 enhances tumor progression, while NONHSAT113026 suppresses Notch signaling to reduce aggressiveness. p53 Pathway; tumor-suppressive lncRNAs (e.g., MEG3) restore p53 activity, while oncogenic lncRNAs (e.g., NEAT1) impair its function, driving resistance and progression. Ubiquitin-Proteasome Pathway; Both RCAT1 and DUXAP9 influence the ubiquitin-proteasome system, which is crucial for degrading HIF-1α under normoxic conditions. Their oncogenic roles in RCC contribute to hypoxia-like conditions, further driving HIF-1 synthesis and activity. RCAT1 alters the ubiquitin-proteasome pathway (UPP), potentially disrupting VHL-mediated degradation of HIF-1α, leading to its stabilization. DUXAP9 stabilizes EGFR by inhibiting its degradation, activating pathways like PI3K/AKT, which promote HIF-1 synthesis
